A compound

[Properties]
* Formula: C8H13NO2
* Exact mass: 155.0946
* Mol weight: 155.19

[Reactions]
* Trachelanthamidine <=> this compound (R06725)
* this compound + 2 L-Isoleucine <=> Senecionine (R06726)

[Pathways]
* Tropane, piperidine and pyridine alkaloid biosynthesis (map00960)
* Biosynthesis of alkaloids derived from ornithine, lysine and nicotinic acid (map01064)
* Biosynthesis of secondary metabolites (map01110)

[Classification]
* Phytochemical compounds > Alkaloids > Alkaloids derived from ornithine > Pyrrolizidine alkaloids
* Natural toxins > Phytotoxins > Alkaloids > Pyrrolizidine alkaloids

The compound described above: Retronecine
KEGG compound C06177

[Cross-references]
* CAS: 480-85-3
* PubChem: 8428
* KNApSAcK: C00002108
* NIKKAJI: J12.338B
